Equation: 3',3'-c-di-AMP + H2O = 5'-O-phosphonoadenylyl-(3'->5')-adenosine + H(+)
Participants:
- 3',3'-c-di-AMP [cyclic di-AMP(2−)]: CHEBI:71500; formula C20H22N10O12P2, charge -2; SMILES Nc1ncnc2c1ncn2[C@@H]1O[C@@H]2COP(=O)([O-])O[C@H]3[C@@H](O)[C@H](n4cnc5c(N)ncnc54)O[C@@H]3COP(=O)([O-])O[C@H]2[C@H]1O
- H2O [water]: CHEBI:15377; formula H2O, charge 0; SMILES O
- 5'-O-phosphonoadenylyl-(3'->5')-adenosine [pApA(3−)]: CHEBI:138171; formula C20H23N10O13P2, charge -3; SMILES Nc1ncnc2c1ncn2[C@@H]1O[C@H](COP(=O)([O-])O[C@H]2[C@@H](O)[C@H](n3cnc4c(N)ncnc43)O[C@@H]2COP(=O)([O-])[O-])[C@@H](O)[C@H]1O
- H(+) [hydron]: CHEBI:15378; formula H, charge 1; SMILES [H+]
Reaction SMILES (left to right): NC1=NC=NC2=C1/N=C\N2[C@@H]1O[C@@H]2COP(=O)([O-])O[C@H]3[C@@H](O)[C@H](N4/C=N\C5=C4N=CN=C5N)O[C@@H]3COP(=O)([O-])O[C@H]2[C@H]1O.[H]O[H]>>NC1=C2/N=C\N([C@@H]3O[C@H](COP(=O)([O-])O[C@H]4[C@@H](O)[C@H](N5/C=N\C6=C(N)N=CN=C65)O[C@@H]4COP(=O)([O-])[O-])[C@@H](O)[C@H]3O)C2=NC=N1.[H+]
Status: approved, chemically balanced.

Enzymes curated in Swiss-Prot (5 proteins, 3 organisms):
- Bacillus subtilis (strain 168): gdpP (P37484; experimental; PMID:19901023); pgpH (P46344; by similarity)
- Listeria monocytogenes serotype 1/2a (strain 10403S): pdeA (A0A0H3GCG4); pgpH (A0A0H3GGY3; experimental; PMID:25583510)
- Geobacillus thermodenitrificans (strain NG80-2): gdpP (A4ITV2; by similarity)

Literature: PMID:27834680, PMID:19901023, PMID:25583510, PMID:24013631, PMID:21986827, PMID:23716572, PMID:21909268

Enzyme classification: EC 3.1.4.59, cyclic-di-AMP phosphodiesterase
Gene Ontology function: GO:0106409 cyclic-di-AMP phosphodiesterase activity
Cross-references: MetaCyc RXN-19814
Rhea entry RHEA:54420.
